Relations of Homo sapiens BEX3 in Comparative Toxicogenomics Database, through Pathway Commons
Gene-to-gene relations here were derived automatically, often by joining two papers through a shared chemical. They need not mean that one gene acts on the other.

BEX3 is affected by 17beta-estradiol [PMID 23019147]; 2-methylcholine [PMID 21179406]; Aflatoxin B2 alpha [PMID 30157460]; CGP 52608 [PMID 28238834]; Copper [PMID 20971185]; benzo[a]pyrene [PMID 27901495]; beta-naphthoflavone [PMID 32858204]; cobalt dichloride [PMID 19320972, 19376846]; copper(II) sulfate [PMID 19549813]; crocidolite asbestos [PMID 29523930]; cyclosporin A [PMID 20106945, 25562108, 27989131]; dicrotophos [PMID 28302478]; doxorubicin [PMID 29803840]; ozone [PMID 23033980]; paracetamol [PMID 29067470]; phenobarbital [PMID 19159669]; rotenone [PMID 28374803, 33512557]; sarin [PMID 19522546]; sunitinib [PMID 31533062]; valproic acid [PMID 17292431, 25979313, 29154799].
BEX3 is in a complex with RORA.